Pathway figure: Schematic inhibitory signaling pathway of P
Paper: Pyropia Yezoensis Extract Suppresses IFN-Gamma- and TNF-Alpha-Induced Proinflammatory Chemokine Production in HaCaT Cells via the Down-Regulation of NF-κB. Yuna Ha, et al. Nutrients. 2020 May;12(5):1238. PMC7285056, F8
Candidate Homo sapiens genes, from OCR of the figure and alias matching: TNF, MAPK14, MAPK11, MAPK13, MAPK12, MAPK8, MAPK9, MAPK10, MAPK3, MAPK1, NFKBIA, CCL22, CCL17, NFKB1, NFKB2, REL, RELA, RELB

Caption: Schematic inhibitory signaling pathway of P. yezoensis extract (PYE) on interferon (IFN)-γ- and tumor necrosis factor (TNF)-α-induced TARC and MDC production in human keratinocytes. Red poly line arrows indicate the activity of P. yezoensis extract (PYE) and black arrows indicate the induction of cytokines.
